CblR regulon
Haloquadratum walsbyi DSM 16790, RegPrecise 3

Biological process: Cobalamin biosynthesis
Regulog: CblR - Halobacteriales
Regulator type: Transcription factor
Size: 23 genes in 8 operons
Method: comparative genomics reconstruction; positions are relative to the first gene's start codon

Regulated operons:
- cobN-cbiC. Site: ATATCAACCTTTTTTGCACT at -45 (score 4.2). Genes: cobN (HQ2296A): CobN component of cobalt chelatase involved in B12 biosynthesis; cbiC (HQ2297A): Cobalt-precorrin-8x methylmutase (EC 5.4.1.2).
- cbiJ. Site: GTTGCAACCCCGGTTGGATT at -236 (score 4.3). Genes: cbiJ (HQ2298A): Cobalt-precorrin-6y C5-methyltransferase (EC 2.1.1.-).
- btuC-btuD. Site: ACTGCAAGTGCGTTTGTATA at -26 (score 4.6). Genes: btuC (HQ1627A): Vitamin B12 ABC transporter, permease component BtuC; btuD (HQ1626A): Vitamin B12 ABC transporter, ATPase component BtuD.
- cbiM-cbiN-cbiQ-cbiO. Sites: AAAACAATTACGCTTGCTCT at -126 (score 5.3); AGTACAAGCAAAATTGTTTT at -60 (score 5.5). Genes: cbiM (HQ1835A): Substrate-specific component CbiM of cobalt ECF transporter; cbiN (HQ1836A): Additional substrate-specific component CbiN of cobalt ECF transporter; cbiQ (HQ1837A): Transmembrane component CbiQ of energizing module of cobalt ECF transporter; cbiO (HQ1838A): ATPase component CbiO of energizing module of cobalt ECF transporter.
- btuF. Site: TATACAAACGCACTTGCAGT at -64 (score 4.6). Genes: btuF (HQ1628A): Vitamin B12 ABC transporter, B12-binding component BtuF.
- cbiT-cbiL-cbiF-cbiG-VNG1558H-cbiA. Sites: AAAACAATTTTGCTTGTACT at -113 (score 5.5); AGAGCAAGCGTAATTGTTTT at -47 (score 5.3). Genes: cbiT (HQ1834A): Cobalt-precorrin-6y C15-methyltransferase [decarboxylating] (EC 2.1.1.-); cbiL (HQ1833A): Cobalt-precorrin-2 C20-methyltransferase (EC 2.1.1.130); cbiF (HQ1832A): Cobalt-precorrin-4 C11-methyltransferase (EC 2.1.1.133); cbiG (HQ1831A): Cobalamin biosynthesis protein CbiG; VNG1558H (HQ1830A): conserved cobalamin operon protein; cbiA (HQ1829A): Cobyrinic acid A,C-diamide synthase.
- cbiG-cbiH-cbiH-VNG1559H-cbiK-VNG1562H. Site: AAGACAACCGTAATTGTTTT at -107 (score 5.3). Genes: cbiG (HQ3035A): Cobalamin biosynthesis protein CbiG; cbiH (HQ3034A): Cobalt-precorrin-3b C17-methyltransferase; cbiH (HQ3033A): Cobalt-precorrin-3b C17-methyltransferase; VNG1559H (HQ3032B): conserved cobalamin operon protein; cbiK (HQ3032A): Sirohydrochlorin cobaltochelatase (EC 4.99.1.3) / Putative 2Fe-2S ferredoxin CbiW involved in B12 biosynthesis; VNG1562H (HQ3031A): conserved cobalamin operon protein.
- chlID. Site: AGTGCAAAAAAGGTTGATAT at -18 (score 4.2). Genes: chlID (HQ2295A): ChlI component of cobalt chelatase involved in B12 biosynthesis / ChlD component of cobalt chelatase involved in B12 biosynthesis.
